# T-box(Ser) regulon

Organism: Bacillus pumilus SAFR-032
Source: RegPrecise 3
Regulator type: RNA regulatory element
Size: 1 genes in 1 operons
Method: comparative genomics reconstruction; positions are relative to the first gene's start codon

Regulated operons:
Operon serS
  Element: AAAAAGCGTTGACGG... at -265 (score 136)
  serS (BPUM_0509): Seryl-tRNA synthetase (EC 6.1.1.11)

Biological process: Amino acid metabolism
Effector: Ser-tRNA
Regulator family: RF00230
Regulog: T-box(Ser) - Bacillales
